# beta-apo-4'-carotenal dehydrogenase
EC 1.2.1.82
Class: Oxidoreductases > Acting on the aldehyde or oxo group of donors > With NAD+ or NADP+ as acceptor
Systematic name: 4'-apo-beta,psi-carotenal:NAD+ oxidoreductase
Also called: beta-apo-4'-carotenal oxygenase; YLO-1; carD (gene name)

Reaction:
4'-apo-beta,psi-caroten-4'-al + NAD+ + H2O = neurosporaxanthin + NADH + 2 H+

Reactions in KEGG:
4'-Apo-beta,psi-caroten-4'-al + NAD+ + H2O <=> Neurosporaxanthin + NADH + H+ (R09783)

Substrates:
4'-apo-beta,psi-caroten-4'-al; NAD+; H2O

Products:
neurosporaxanthin; NADH; H+

Pathways:
Carotenoid biosynthesis (map00906)
Metabolic pathways (map01100)
Biosynthesis of secondary metabolites (map01110)

Comment:
Neurosporaxanthin is responsible for the orange color of of Neurospora.

Orthologs:
beta-apo-4'-carotenal oxygenase (carD, K17819)

History:
EC 1.2.1.82 created 2011, modified 2023

References:
Estrada AF et al. The ylo-1 gene encodes an aldehyde dehydrogenase responsible for the last reaction in the Neurospora carotenoid pathway. Mol Microbiol 69:1207-20 (2008) PMID:18627463
Diaz-Sanchez V et al. The gene carD encodes the aldehyde dehydrogenase responsible for neurosporaxanthin biosynthesis in Fusarium fujikuroi. FEBS J 278:3164-76 (2011) PMID:21749649
